A KEGG ortholog group

Functional classification:
- KEGG Orthology (KO) > Not Included in Pathway or Brite > Unclassified: genetic information processing > Viral proteins

This ortholog is Zierdtviridae exonuclease.
KEGG ortholog K27738
